MNXR132593: trypanothione synthase

Reaction: glutathionylspermidine + Enzyme-ATP complex = Enzyme-ATP-Glutathionylspermidine complex
Not balanced or not checked.
Compounds:
- glutathionylspermidine (MNXM1371114; chebi:57835), C17H36N6O5S, charge 2, SMILES [NH3+]CCCC[NH2+]CCCNC(=O)CNC(=O)[C@H](CS)NC(=O)CC[C@H]([NH3+])C(=O)[O-]
- Enzyme-ATP complex (MNXM163367; sabiorkM:29811)
- Enzyme-ATP-Glutathionylspermidine complex (MNXM163802; sabiorkM:29801)
EC numbers: 6.3.1.9 (trypanothione synthase)

The same reaction in each source database:
- SABIO-RK 14065: Glutathionylspermidine + Enzyme-ATP complex = Enzyme-ATP-Glutathionylspermidine complex
